Aripiprazole lauroxil H1 Antihistamine Smooth Muscle Relaxation Action Pathway (SMP0174977, PW176663)

Organism: Homo sapiens
Category: Metabolite Pathway / Drug Action

Proteins:
Protein kinase C alpha type (PRKCA, P17252); Myosin light chain kinase, smooth muscle (MYLK, Q15746); Histamine H1 receptor (HRH1, P35367); Voltage-dependent P/Q-type calcium channel subunit alpha-1A (CACNA1A, O00555); Voltage-dependent L-type calcium channel subunit beta-1 (CACNB1, Q02641); Voltage-dependent calcium channel subunit alpha-2/delta-2 (CACNA2D2, Q9NY47); Inositol 1,4,5-trisphosphate receptor type 1 (ITPR1, Q14643); Myosin light chain 3 (MYL3, P08590); Calmodulin-1 (CALM1, P0DP23); Phospholipase; Calmodulin; Kinase

Genes in the diagram:
GNAQ, PLCB1, PPP1CB

Compounds and other labels in the diagram:
Aripiprazole; Calcium; diacylglycerol; Histamine; Inhibition; Inositol 1,4,5-trisphosphate; Magnesium; Manganese; Phosphatidylinositol 4,5-bisphosphate; Protein

Description:
Aripiprazole lauroxil is an ethanolamine class H1 antihistamine used to treat insomnia and allergy symptoms such as hay fever and hives. It is also used with pyridoxine in the treatment of nausea and vomiting in pregnancy. H1-antihistamines interfere with the agonist action of histamine at the H1 receptor and are administered to attenuate inflammatory process in order to treat conditions such as allergic rhinitis, allergic conjunctivitis, and urticaria. H1-antihistamines act on H1 receptors in T-cells to inhibit the immune response, in blood vessels to constrict dilated blood vessels, and in smooth muscles of lungs and intestines to relax those muscles. Allergies causes blood vessel dilation which causes swelling (edema) and fluid leakage. Aripiprazole lauroxil also inhibits the H1 histamine receptor on bronchiole smooth muscle myocytes. This normally activates the Gq signalling cascade which activates phospholipase C which catalyzes the production of Inositol 1,4,5-trisphosphate (IP3) and Diacylglycerol (DAG). Because of the inhibition, IP3 doesn't activate the release of calcium from the sarcoplasmic reticulum, and DAG doesn't activate the release of calcium into the cytosol of the endothelial cell. This causes a low concentration of calcium in the cytosol, and it, therefore, cannot bind to calmodulin.Calcium bound calmodulin is required for the activation of myosin light chain kinase. This prevents the phosphorylation of myosin light chain 3, causing an accumulation of myosin light chain 3. This causes muscle relaxation, opening up the bronchioles in the lungs, making breathing easier.

References:
PMID 29126136, PMID 17139284, PMID 17016423, PMID 26499181, PMID 6387510, PMID 6385987, PMID 7925473, PMID 12508121, PMID 3417683, PMID 3357795, PMID 2789520, PMID 11118617, PMID 10760467, PMID 9628581, PMID 10198165, PMID 8575746